Reaction: GDP (MNXM1103285) + a Lewis y epitope (MNXM164464) = GDP-beta-L-fucose (MNXM1364176) + an alpha-L-Fuc-(1->2)-beta-D-Gal-(1->4)-beta-D-GlcNAc derivative (MNXM163304)
Not balanced or not checked.
Compounds:
- GDP (MNXM1103285; chebi:58189), C10H12N5O11P2, charge -3, SMILES NC1=NC2=C(N=CN2[C@@H]2O[C@H](COP(=O)([O-])OP(=O)([O-])[O-])[C@@H](O)[C@H]2O)C(=O)N1
- a Lewis y epitope (MNXM164464; metacycM:Antigen-Ley), C26H44NO19*, charge 0, SMILES [*]O[C@@H]1O[C@H](CO)[C@@H](O[C@@H]2O[C@H](CO)[C@H](O)[C@H](O)[C@H]2O[C@@H]2O[C@@H](C)[C@@H](O)[C@@H](O)[C@@H]2O)[C@H](O[C@@H]2O[C@@H](C)[C@@H](O)[C@@H](O)[C@@H]2O)[C@H]1NC(C)=O
- GDP-beta-L-fucose (MNXM1364176; chebi:57273), C16H23N5O15P2, charge -2, SMILES C[C@@H]1O[C@H](OP(=O)([O-])OP(=O)([O-])OC[C@H]2O[C@@H](N3C=NC4=C3N=C(N)NC4=O)[C@H](O)[C@@H]2O)[C@@H](O)[C@H](O)[C@@H]1O
- an alpha-L-Fuc-(1->2)-beta-D-Gal-(1->4)-beta-D-GlcNAc derivative (MNXM163304; chebi:133510), C20H34NO15*, charge 0, SMILES [*]O[C@@H]1O[C@H](CO)[C@@H](O[C@@H]2O[C@H](CO)[C@H](O)[C@H](O)[C@H]2O[C@@H]2O[C@@H](C)[C@@H](O)[C@@H](O)[C@@H]2O)[C@H](O)[C@H]1NC(C)=O

The same reaction in each source database:
- MetaCyc: GDP-beta-L-fucose + an H type 2 histo-blood group antigen => a Lewis y epitope + H+ + GDP
- ModelSEED: GDP-beta-L-fucose + Type-2-H-Antigen = GDP + Antigen-Ley

Names: 4-galactosyl-N-acetylglucosaminide 3-alpha-L-fucosyltransferase
EC numbers: 2.4.1.152 (4-galactosyl-N-acetylglucosaminide 3-alpha-L-fucosyltransferase)
Source identifiers: MetaCyc RXN-18249, ModelSEED rxn43416
MetaNetX MNXR121538
